Pathway figure: Bone is a tissue that consists of diverse cell types (osteoblasts, osteoclasts) that interact in a complex manner
Paper: Telomere length as a predictive biomarker in osteoporosis (Review). Fotios Kakridonis, et al. Biomed Rep. 2023 Nov;19(5). PMC10594068, F3
Possible Homo sapiens genes, matched automatically to the figure's text: PTH, MSC, PTH1R

Caption: Bone is a tissue that consists of diverse cell types (osteoblasts, osteoclasts) that interact in a complex manner. In particular, bone marrow-derived stem cells differentiate into osteoblasts, which in turn are converted into osteocytes following their incorporation into the mineralized matrix. As cells age, they undergo apoptosis or senescence. An imbalance between osteoclasts and osteoblasts may result in the development of fragile porous bone. RANKL is required for osteoclastogenesis, whereas OPG hinders the osteoclast route. Sclerostin, the Wnt pathway, SERM and estrogen are key factors involved in the differentiation of MSCs into osteoblasts. When sclerostin antibodies are present owing to their production by osteocytes, the Wnt signaling pathway renders osteoblastogenesis inactive. ER, estrogen receptor; MSC, mesenchymal stem cell; OPG, osteoprotegerin; PTH, parathyroid hormone; RANKL, receptor activator of nuclear factor-κB ligand; SERM, selective estrogen receptor modulator.
